A drug

[Efficacy]
- Antidiuretic, Arginine vasopressin receptor agonist

[Targets]
- AVPR1
- AVPR2

[Pathways of the targets]
- Calcium signaling pathway (hsa04020)
- Neuroactive ligand-receptor interaction (hsa04080)
- Vascular smooth muscle contraction (hsa04270)
- Vasopressin-regulated water reabsorption (hsa04962)

[Interactions]
- Drug interaction

[Class]
- Cardiovascular agent
- DG01952  Vasopressin analog

The drug described above: Vasopressin tannate (JAN)
KEGG drug D09820

[Classification]
- Anatomical Therapeutic Chemical (ATC) classification > H SYSTEMIC HORMONAL PREPARATIONS, EXCL. SEX HORMONES AND INSULINS > H01 PITUITARY AND HYPOTHALAMIC HORMONES AND ANALOGUES > H01B POSTERIOR PITUITARY LOBE HORMONES > H01BA Vasopressin and analogues > H01BA01 Vasopressin (Argipressin)
- Drug groups > Cardiovascular agent > DG01952  Vasopressin analog > DG00496  Vasopressin
- Target-based classification of drugs > G Protein-coupled receptors > Rhodopsin family > Vasopressin > AVPR1
- Target-based classification of drugs > G Protein-coupled receptors > Rhodopsin family > Vasopressin > AVPR2

[Comment]
- ATC code: H01BA01
- Chemical structure group: DG00496
- Product (DG00496): D00101<JP/US>

[Cross-references]
- PubChem: 124490560
